MNXR165786: glucuronosyl-N-acetylglucosaminyl-proteoglycan 4-alpha-N-acetylglucosaminyltransferase

Reaction: 3-O-{[(1->4)-beta-D-GlcA-(1->4)-alpha-D-GlcNAc](n)-(1->4)-beta-D-GlcA-(1->3)-beta-D-Gal-(1->3)-beta-D-Gal-(1->4)-beta-D-Xyl}-L-seryl-[protein] (MNXM1088817) + UDP-N-acetyl-alpha-D-glucosamine (MNXM1104529) = 3-O-{alpha-D-GlcNAc-[(1->4)-beta-D-GlcA-(1->4)-alpha-D-GlcNAc](n)-(1->4)-beta-D-GlcA-(1->3)-beta-D-Gal-(1->3)-beta-D-Gal-(1->4)-beta-D-Xyl}-L-seryl-[protein] (MNXM1088818) + UDP (MNXM1102128)
Not balanced or not checked.
Compounds:
- 3-O-{[(1->4)-beta-D-GlcA-(1->4)-alpha-D-GlcNAc](n)-(1->4)-beta-D-GlcA-(1->3)-beta-D-Gal-(1->3)-beta-D-Gal-(1->4)-beta-D-Xyl}-L-seryl-[protein] (MNXM1088817; rheaP:12621)
- UDP-N-acetyl-alpha-D-glucosamine (MNXM1104529; chebi:57705), C17H25N3O17P2, charge -2, SMILES CC(=O)N[C@H]1[C@@H](OP(=O)([O-])OP(=O)([O-])OC[C@H]2O[C@@H](N3C=CC(=O)NC3=O)[C@H](O)[C@@H]2O)O[C@H](CO)[C@@H](O)[C@@H]1O
- 3-O-{alpha-D-GlcNAc-[(1->4)-beta-D-GlcA-(1->4)-alpha-D-GlcNAc](n)-(1->4)-beta-D-GlcA-(1->3)-beta-D-Gal-(1->3)-beta-D-Gal-(1->4)-beta-D-Xyl}-L-seryl-[protein] (MNXM1088818; rheaP:12623)
- UDP (MNXM1102128; chebi:58223), C9H11N2O12P2, charge -3, SMILES O=C1C=CN([C@@H]2O[C@H](COP(=O)([O-])OP(=O)([O-])[O-])[C@@H](O)[C@H]2O)C(=O)N1
EC numbers: 2.4.1.224 (glucuronosyl-N-acetylglucosaminyl-proteoglycan 4-alpha-N-acetylglucosaminyltransferase)

The same reaction in each source database:
- Rhea 16213: 3-O-{[(1->4)-beta-D-GlcA-(1->4)-alpha-D-GlcNAc](n)-(1->4)-beta-D-GlcA-(1->3)-beta-D-Gal-(1->3)-beta-D-Gal-(1->4)-beta-D-Xyl}-L-seryl-[protein] + UDP-N-acetyl-alpha-D-glucosamine = 3-O-{alpha-D-GlcNAc-[(1->4)-beta-D-GlcA-(1->4)-alpha-D-GlcNAc](n)-(1->4)-beta-D-GlcA-(1->3)-beta-D-Gal-(1->3)-beta-D-Gal-(1->4)-beta-D-Xyl}-L-seryl-[protein] + UDP + H(+)
